Procainamide
Rattus norvegicus, Comparative Toxicogenomics Database, MeSH D011342

Procainamide results in increased expression of mRNA:
- Hsd11b2 (PMID 15489962)

Effects on cell and tissue processes:
- Procainamide results in decreased choline transport, in Brain, Microvessels, Endothelial Cells, Cell Line (PMID 11406107)
- [Procainamide results in decreased choline transport] which results in decreased uptake of Choline, in Brain, Microvessels, Endothelial Cells, Cell Line (PMID 11406107)
